Dikicioglu2018 - Genome-scale metabolic model of Saccharomyces cerevisiae including comprehensive iron metabolism network (BioModels MODEL1709260000): Nitrogen metabolism
Organism: Saccharomyces cerevisiae S288C
1 reaction and 1 gene.
The model assigns no subsystems; reactions are grouped by the KEGG pathway of their KEGG reaction, so a group may be only a fragment of its pathway.

1. glutamate synthase (NADH2) (r_0472)
   2-oxoglutarate + H+ + L-glutamine + NADH + 1e-17 Fe4S4 for non-mitochondrial holoproteins -> 2 L-glutamate + NAD + 1e-17 Fe4S4 for non-mitochondrial holoproteins  (cytoplasm)
   Genes: GLT1
   Evidence: PMID 9657994